Text mining of the figure suggests these Homo sapiens genes: OGT, SRC, SLMAP

Caption: A) Several biochemical mechanisms that regulate YAP proteins, as described in the text, are shown. Amino acids modified in human YAP1 are indicated. OGT = O-N-acetylglucosaminyl transferase.B) Sequence of interactions and phosphorylations involved in activation of LATS proteins, as described in the text, are shown. Hippo is activated by phosphorylation within its kinase domain, mediated by Hippo or Tao1 (). Hippo phosphorylates Ser residues in its linker region, which recruits MOB, which is then phosphorylates by Hippo () Phosphorylated MOB recruits LATS (together with SAV and other pathway components not shown here), and LATS is then phosphorylated by Hippo, and also autophosphorylates to generate active LATS. This complex can be deactivated by SLMAP-mediated recruitment of the STRIPAK PP2a phosphatase complex (); this recruitment is inhibited by SAV.
Paper: The Hippo signaling network and its biological functions. Jyoti R. Misra, et al. Annu Rev Genet. 2018 Nov 23;52:65-87. PMC6322405, F1
Pathway figure: Hippo signaling network and its biological functions
